Reaction: (9E)-myristelaidoyl-CoA(4-) + diphosphate + H(+) + AMP = (9E)-tetradecenoic acid + ATP + CoA
Mass and charge balanced.
Compounds:
- (9E)-myristelaidoyl-CoA(4-) (MNXM1103804; chebi:234365), C35H56N7O17P3S, charge -4, SMILES CCCC/C=C/CCCCCCCC(=O)SCCNC(=O)CCNC(=O)[C@H](O)C(C)(C)COP(=O)([O-])OP(=O)([O-])OC[C@H]1O[C@@H](N2C=NC3=C2N=CN=C3N)[C@H](O)[C@@H]1OP(=O)([O-])[O-]
- diphosphate (MNXM11; chebi:33019), HO7P2, charge -3, SMILES [H]OP(=O)([O-])OP(=O)([O-])[O-]
- H(+) (MNXM1; mnx:PROTON), H, charge 1, SMILES [H+]
- AMP (MNXM728294; chebi:456215), C10H12N5O7P, charge -2, SMILES NC1=NC=NC2=C1N=CN2[C@@H]1O[C@H](COP(=O)([O-])[O-])[C@@H](O)[C@H]1O
- (9E)-tetradecenoic acid (MNXM1364443; chebi:131381), C14H26O2, charge 0, SMILES CCCC/C=C/CCCCCCCC(=O)O
- ATP (MNXM3; chebi:30616), C10H12N5O13P3, charge -4, SMILES NC1=NC=NC2=C1N=CN2[C@@H]1O[C@H](COP(=O)([O-])OP(=O)([O-])OP(=O)([O-])[O-])[C@@H](O)[C@H]1O
- CoA (MNXM727276; chebi:57287), C21H32N7O16P3S, charge -4, SMILES CC(C)(COP(=O)([O-])OP(=O)([O-])OC[C@H]1O[C@@H](N2C=NC3=C2N=CN=C3N)[C@H](O)[C@@H]1OP(=O)([O-])[O-])[C@@H](O)C(=O)NCCC(=O)NCCS

The same reaction in each source database:
- BiGG: AMP C10H12N5O7P + Diphosphate + 9E-Tetradecenoyl Coenzyme A = ATP C10H12N5O13P3 + Coenzyme A + Tetradecenoate (n-C14:1)
- BiGG: AMP C10H12N5O7P + Diphosphate + 9E-Tetradecenoyl Coenzyme A = Coenzyme A + ATP C10H12N5O13P3 + Tetradecenoate (n-C14:1)
- VMH: ATP + Coenzyme A + tetradecenoate (n-C14:1) => AMP + Diphosphate + 9E-Tetradecenoyl Coenzyme A

Names: Long-Chain-Fatty-Acid Coenzyme A Ligase

Source identifiers: BiGG HMR_0200, BiGG HMR_2946, VMH HMR_0200, VMH HMR_2946
MetaNetX MNXR158257
